Deferoxamine
Sus scrofa, Comparative Toxicogenomics Database, MeSH D003676

Deferoxamine results in increased expression of protein:
- HIF1A (PMID 11514583)

Effects on cell and tissue processes:
- Deferoxamine inhibits the reaction [Tacrolimus results in increased cell death], in LLC-PK1 Cells (PMID 14675044)
- Deferoxamine results in decreased membrane lipid catabolic process, in Brain (PMID 10834691)
